persiamycin A biosynthetic gene cluster from Streptomonospora sp. PA3 (MIBiG BGC0002045)

Organism: Streptomonospora sp. PA3 (NCBI taxon 2607326)
Biosynthetic class: PKS, Type II
Locus: VTZW01000009.1, positions 315501-358212
Annotation: completeness complete, quality questionable.

Compounds
- persiamycin A: C20H14O6, 349.0706 Da; SMILES CC1=C(O)C=C2C(=O)C3=C(C(=O)C2=C1O)C(O)=C1C(C)=CC(O)=CC1=C3; bioactivity: antibacterial, cytotoxic; structure evidence: NMR; Mass spectrometry; database ids npatlas:NPA032945

Genes, in cluster order
- perU1 (FZ103_09765, MUL41457.1; 241 aa, - strand): SDR family oxidoreductase. predicted role: biosynthetic, additional; domain order PKS_KR
- perR1 (FZ103_09770, MUL41458.1; 297 aa, + strand): LysR family transcriptional regulator. role: regulation
- perU2 (FZ103_09775, MUL41459.1; 194 aa, - strand): hypothetical protein
- perU4 (FZ103_09780, MUL41460.1; 608 aa, - strand): glycoside hydrolase family 15 protein
- perT1 (FZ103_09785, MUL41461.1; 526 aa, - strand): MFS transporter. role: transport
- perR2 (FZ103_09790, MUL41462.1; 1076 aa, + strand): AfsR/SARP family transcriptional regulator. role: regulation
- perG (FZ103_09795, MUL41463.1; 326 aa, - strand): methyltransferase domain-containing protein. role: scaffold biosynthesis; domain order oMT
- perP (FZ103_09800, MUL41464.1; 412 aa, + strand): class I SAM-dependent methyltransferase. role: tailoring
- perQ (FZ103_09805, MUL41465.1; 204 aa, + strand): dTDP-4-keto-6-deoxy-D-glucose epimerase. role: tailoring; domains dTDP_sugar_isom
- perM (FZ103_09810, MUL41466.1; 327 aa, - strand): dTDP-glucose 4,6-dehydratase. role: tailoring; domain order NAD_binding_4; EC 4.2.1.46
- perU5 (FZ103_09815, MUL41467.1; 167 aa, + strand): ester cyclase. predicted role: biosynthetic, additional; domains PF07366
- perN (FZ103_09820, MUL41468.1; 467 aa, - strand): NDP-hexose 2,3-dehydratase. role: tailoring
- perO (FZ103_09825, MUL41469.1; 373 aa, - strand): DegT/DnrJ/EryC1/StrS family aminotransferase. role: tailoring; domain order Aminotran_5
- perK (FZ103_09830, MUL41470.1; 404 aa, - strand): DUF1205 domain-containing protein. role: tailoring; domains MGT
- perL (FZ103_09835, MUL41471.1; 300 aa, + strand): glucose-1-phosphate thymidylyltransferase RfbA. role: tailoring; domains NTP_transf_3; EC 2.7.7.24
- per2 (FZ103_09840, MUL41472.1; 408 aa, - strand): ketosynthase chain-length factor. role: scaffold biosynthesis; domain order PKS_KS(Iterative-KS)
- per1 (FZ103_09845, MUL41473.1; 425 aa, - strand): beta-ketoacyl-[acyl-carrier-protein] synthase family protein. role: scaffold biosynthesis; domain order PKS_KS(Iterative-KS)
- perU6 (FZ103_09850, MUL41474.1; 151 aa, - strand): DUF1772 domain-containing protein
- perC (FZ103_09855, MUL41475.1; 107 aa, - strand): TcmI family type II polyketide cyclase. role: scaffold biosynthesis
- perI (FZ103_09860, MUL41476.1; 462 aa, - strand): acetyl-CoA carboxylase biotin carboxylase subunit. role: precursor biosynthesis; domains RimK, ATP-grasp_3, ATP-grasp, Dala_Dala_lig_C
- perJ (FZ103_09865, MUL41477.1; 164 aa, - strand): acetyl-CoA carboxylase biotin carboxyl carrier protein subunit. role: precursor biosynthesis
- perB (FZ103_09870, MUL41478.1; 162 aa, - strand): polyketide cyclase. role: scaffold biosynthesis; domain order Polyketide_cyc
- perD (FZ103_09875, MUL41479.1; 142 aa, - strand): cupin domain-containing protein. role: scaffold biosynthesis; domains MannoseP_isomer
- per3 (FZ103_09880, MUL41480.1; 85 aa, + strand): acyl carrier protein. role: scaffold biosynthesis; domain order ACP
- perH (FZ103_09885, MUL41481.1; 556 aa, + strand): acetyl-CoA carboxylase carboxyl transferase subunit alpha. role: precursor biosynthesis
- perR3 (FZ103_09890, MUL41482.1; 174 aa, + strand): MarR family transcriptional regulator. role: regulation
- perR4 (FZ103_09895, MUL41483.1; 257 aa, + strand): AfsR/SARP family transcriptional regulator. role: regulation
- perA (FZ103_09900, MUL41484.1; 261 aa, - strand): SDR family oxidoreductase. role: tailoring; domain order PKS_KR
- perF (FZ103_09905, MUL41485.1; 415 aa, + strand): NAD(P)/FAD-dependent oxidoreductase. role: scaffold biosynthesis; domains DAO, Trp_halogenase
- perU7 (FZ103_09910, MUL41486.1; 277 aa, + strand): NAD(P)H-binding protein. predicted role: other
- perU8 (FZ103_09915, MUL41487.1; 93 aa, - strand): antitoxin
- perE (FZ103_09920, MUL41488.1; 339 aa, - strand): alpha/beta hydrolase. role: scaffold biosynthesis; domains PF00561, Abhydrolase_6
- perR5 (FZ103_09925, MUL41489.1; 199 aa, + strand): TetR/AcrR family transcriptional regulator. role: regulation
- perU9 (FZ103_09930, MUL41490.1; 184 aa, + strand): deaminase
- perU10 (FZ103_09935, MUL41491.1; 172 aa, + strand): hypothetical protein
- perU11 (FZ103_09940, MUL41492.1; 207 aa, + strand): 4a-hydroxytetrahydrobiopterin dehydratase
- perR6 (FZ103_09945, MUL41493.1; 413 aa, - strand): sensor histidine kinase. role: regulation
- perR7 (FZ103_09950, MUL41494.1; 229 aa, - strand): response regulator transcription factor. role: regulation

References: PMID 32582127